ELF3: pathway-derived functional interactions
Reactome functional interaction network. Organism: Homo sapiens.

ELF3 is acted on by [catalysis] PRKCI.
ELF3 is acted on by [expression control, same reaction] EP300.
ELF3 is acted on by [expression control] FOXA1, NFKB1, RAD21, RELA, SMARCA4, SMARCB1, STAT1, TFAP2A, TFAP2C.
ELF3 is functionally linked, without direction, to [same reaction] CREBBP, KAT2B, MAML1, MAML2, MAML3, NOTCH1, NOTCH3, RBPJ, SNW1.